Relations of Homo sapiens GNA13 in PhosphoSitePlus, through Pathway Commons

GNA13 has its phosphorylation controlled by PRKACA [PMID 12399457].